Overview schematic of the proposed relationship of inhalant organic dust exposures induction of bone loss
The Effect of Inhalant Organic Dust on Bone Health. Joseph M Carrington, et al. Curr Allergy Asthma Rep. 2018 Feb 22;18(3):16-16. PMC6324838, Figure 1

Inhalation of complex agriculture organic dust induces an airway inflammatory response that leads to a systemic response and bone deterioration findings. The “+” sign = positive activator of the pathway. The “-” sign = negative influence or blockade of the pathway. M-CSF = macrophage colony-stimulating factor. M-CSFr = macrophage colony-stimulating factor receptor. RANK = receptor activator of nuclear factor kappa-β. RANKL = receptor activator of nuclear factor kappa-β ligand. TLR = Toll-like receptor. MyD88 = myeloid differentiation factor 88. IL-6 = Interleukin-6.

Text mining of the figure suggests these Homo sapiens genes: TLR4, TLR2, MYD88, CXCL1, NOD2
